One subsystem of Recon 2, a genome-scale metabolic model of Homo sapiens, version 2.04: 45 reactions and 41 genes.

1. UDP-D-galactose:D-xylose galactosyltransferase, Golgi apparatus, EC 2.4.1.133
   UDP-D-galactose(2-) + Xyl-L-Ser (protein) => proton + UDP + Gal-Xyl-L-Ser (protein)  (Golgi apparatus)
   Genes: B4GALT7
   Evidence: PMID 10438455, 1073568, 12512856

2. UDP-D-galactose:galactosylxylose galactosyltransferase, Golgi apparatus, EC 2.4.1.134
   UDP-D-galactose(2-) + Gal-Xyl-L-Ser (protein) => proton + UDP + (Gal)2-Xyl-L-Ser (protein)  (Golgi apparatus)
   Genes: B3GALT6
   Evidence: PMID 11551958, 12512856

3. UDP-D-glucuronate:galactosylgalactosylxylose glucuronosyltransferase, Golgi apparatus, EC 2.4.1.135
   (Gal)2-Xyl-L-Ser (protein) + UDP-D-glucuronate => proton + UDP + chondroitin sulfate/heparan sulfate linkage region (GlcA-(Gal)2-Xyl-L-Ser (protein))  (Golgi apparatus)
   Genes: (B3GAT1) or (B3GAT2) or (B3GAT1) or (B3GAT3)
   Evidence: PMID 10783264, 12512856, 12522689, 9506957

4. UDPGal-chondroitin acetylgalactosaminyltransferase I, Golgi, EC 2.4.1.174
   UDP-N-acetyl-D-galactosamine(2-) + chondroitin sulfate/heparan sulfate linkage region (GlcA-(Gal)2-Xyl-L-Ser (protein)) => proton + UDP + chondroitin sulfate precursor (GalNAc-GlcA-(Gal)2-Xyl-L-Ser (protein))  (Golgi apparatus)
   Genes: (CSGALNACT1) or (CSGALNACT2)
   Evidence: PMID 11788602, 12163485, 12446672, 12512856

5. chondroitin 4-sulfotransferase, Golgi apparatus, EC 2.8.2.5
   2 (2R,3S,4R,5R)-5-(6-amino-9H-purin-9-yl)-4-hydroxy-2-({[(sulfonatooxy)phosphinato]oxy}methyl)oxolan-3-yl phosphate + chondroitin sulfate precursor (GalNAc-GlcA-(Gal)2-Xyl-L-Ser (protein)) => 2 proton + 2 adenosine 3',5'-bismonophosphate(4-) + chondroitin sulfate A (GalNAc4S-GlcA), B (IdoA2S-GalNAc4S), and E (GalNAc4,6diS-GlcA), precursor 1  (Golgi apparatus)
   Genes: (CHST14) or (CHST11) or (CHST13) or (CHST12)
   Evidence: PMID 10722746, 10781601, 11056388, 1147079, 12080076, 12512856, 12847091

6. chondroitin glucuronyltransferase II, Golgi apparatus, EC 2.4.1.226
   chondroitin sulfate A (GalNAc4S-GlcA), B (IdoA2S-GalNAc4S), and E (GalNAc4,6diS-GlcA), precursor 1 + UDP-D-glucuronate => proton + UDP + chondroitin sulfate A (GalNAc4S-GlcA) and B (IdoA2S-GalNAc4S), precursor 2  (Golgi apparatus)
   Genes: (CHPF2) or (CHSY3) or (CHPF) and (CHSY1)
   Evidence: PMID 11514575, 12145278, 12512856, 12716890, 12761225, 12907687
   Note: EC 2.4.1.226 NCD

7. uridine diphosphoacetylgalactosamine-chondroitin acetylgalactosaminyltransferase II, Golgi, EC 2.4.1.175
   UDP-N-acetyl-alpha-D-glucosamine(2-) + chondroitin sulfate A (GalNAc4S-GlcA) and B (IdoA2S-GalNAc4S), precursor 2 => proton + UDP + chondroitin sulfate A (GalNAc4S-GlcA) and B (IdoA2S-GalNAc4S), precursor 3  (Golgi apparatus)
   Genes: (CSGALNACT1) or (CHPF) and (CHSY1) or (CSGALNACT2) or (CHSY3)
   Evidence: PMID 11514575, 11788602, 12163485, 12446672, 12512856, 12716890, 12761225, 12907687

8. chondroitin-glucuronate 5-epimerase, EC 5.1.3.19
   chondroitin sulfate A (GalNAc4S-GlcA) and B (IdoA2S-GalNAc4S), precursor 3 => chondroitin sulfate B (IdoA2S-GalNAc4S), precursor 4  (Golgi apparatus)
   Evidence: PMID 12512856

9. chondroitin 4-sulfotransferase, Golgi apparatus, EC 2.8.2.5
   (2R,3S,4R,5R)-5-(6-amino-9H-purin-9-yl)-4-hydroxy-2-({[(sulfonatooxy)phosphinato]oxy}methyl)oxolan-3-yl phosphate + chondroitin sulfate B (IdoA2S-GalNAc4S), precursor 4 => proton + adenosine 3',5'-bismonophosphate(4-) + chondroitin sulfate B (IdoA2S-GalNAc4s), precursor 5  (Golgi apparatus)
   Genes: (CHST13) or (CHST14) or (CHST11) or (CHST12)
   Evidence: PMID 10722746, 10781601, 11056388, 1147079, 12080076, 12512856, 12847091

10. uronyl 2-sulfotransferase, Golgi
   (2R,3S,4R,5R)-5-(6-amino-9H-purin-9-yl)-4-hydroxy-2-({[(sulfonatooxy)phosphinato]oxy}methyl)oxolan-3-yl phosphate + chondroitin sulfate B (IdoA2S-GalNAc4s), precursor 5 => proton + chondroitin sulfate B / dermatan sulfate (IdoA2S-GalNAc4S) proteoglycan + adenosine 3',5'-bismonophosphate(4-)  (Golgi apparatus)
   Genes: UST
   Evidence: PMID 10187838, 12512856
   Note: EC 2.8.2- NCD

11. chondroitin 4-sulfotransferase, Golgi apparatus, EC 2.8.2.5
   (2R,3S,4R,5R)-5-(6-amino-9H-purin-9-yl)-4-hydroxy-2-({[(sulfonatooxy)phosphinato]oxy}methyl)oxolan-3-yl phosphate + chondroitin sulfate A (GalNAc4S-GlcA) and B (IdoA2S-GalNAc4S), precursor 3 => proton + chondroitin sulfate A (GalNAc4S-GlcA) proteoglycan + adenosine 3',5'-bismonophosphate(4-)  (Golgi apparatus)
   Genes: (CHST14) or (CHST11) or (CHST13) or (CHST12)
   Evidence: PMID 10722746, 10781601, 11056388, 1147079, 12080076, 12512856, 12847091

12. chondroitin 6-sulfotransferase, Golgi apparatus, EC 2.8.2.17
   2 (2R,3S,4R,5R)-5-(6-amino-9H-purin-9-yl)-4-hydroxy-2-({[(sulfonatooxy)phosphinato]oxy}methyl)oxolan-3-yl phosphate + chondroitin sulfate A (GalNAc4S-GlcA), B (IdoA2S-GalNAc4S), and E (GalNAc4,6diS-GlcA), precursor 1 => 2 proton + 2 adenosine 3',5'-bismonophosphate(4-) + chondroitin sulfate E (GalNAc4,6diS-GlcA), precursor 2  (Golgi apparatus)
   Genes: CHST7
   Evidence: PMID 10781596, 10913333, 10956661, 12512856, 9883891

13. chondroitin glucuronyltransferase II, Golgi apparatus, EC 2.4.1.226
   UDP-D-glucuronate + chondroitin sulfate E (GalNAc4,6diS-GlcA), precursor 2 => proton + UDP + chondroitin sulfate E (GalNAc4,6diS-GlcA), precursor 3  (Golgi apparatus)
   Genes: (CHPF2) or (CHSY3) or (CHPF) and (CHSY1)
   Evidence: PMID 11514575, 12145278, 12512856, 12716890, 12761225, 12907687
   Note: EC 2.4.1.226 NCD

14. uridine diphosphoacetylgalactosamine-chondroitin acetylgalactosaminyltransferase II, Golgi, EC 2.4.1.175
   UDP-N-acetyl-alpha-D-glucosamine(2-) + chondroitin sulfate E (GalNAc4,6diS-GlcA), precursor 3 => proton + UDP + chondroitin sulfate E (GalNAc4,6diS-GlcA), precursor 4  (Golgi apparatus)
   Genes: (CSGALNACT2) or (CSGALNACT1) or (CHSY3) or (CHPF) and (CHSY1)
   Evidence: PMID 11514575, 11788602, 12163485, 12446672, 12512856, 12716890, 12761225, 12907687

15. chondroitin 4-sulfotransferase, Golgi apparatus, EC 2.8.2.5
   (2R,3S,4R,5R)-5-(6-amino-9H-purin-9-yl)-4-hydroxy-2-({[(sulfonatooxy)phosphinato]oxy}methyl)oxolan-3-yl phosphate + chondroitin sulfate E (GalNAc4,6diS-GlcA), precursor 4 => proton + adenosine 3',5'-bismonophosphate(4-) + chondroitin sulfate E (GalNAc4,6diS-GlcA), precursor 5a  (Golgi apparatus)
   Genes: (CHST14) or (CHST11) or (CHST13) or (CHST12)
   Evidence: PMID 10722746, 10781601, 11056388, 1147079, 12080076, 12512856, 12847091

16. chondroitin 6-sulfotransferase, Golgi apparatus, EC 2.8.2.17
   (2R,3S,4R,5R)-5-(6-amino-9H-purin-9-yl)-4-hydroxy-2-({[(sulfonatooxy)phosphinato]oxy}methyl)oxolan-3-yl phosphate + chondroitin sulfate E (GalNAc4,6diS-GlcA), precursor 5a => proton + chondroitin sulfate E (GalNAc4,6diS-GlcA) proteoglycan + adenosine 3',5'-bismonophosphate(4-)  (Golgi apparatus)
   Genes: CHST7
   Evidence: PMID 10781596, 10913333, 10956661, 12512856, 9883891

17. chondroitin 6-sulfotransferase, Golgi apparatus, EC 2.8.2.17
   (2R,3S,4R,5R)-5-(6-amino-9H-purin-9-yl)-4-hydroxy-2-({[(sulfonatooxy)phosphinato]oxy}methyl)oxolan-3-yl phosphate + chondroitin sulfate E (GalNAc4,6diS-GlcA), precursor 4 => proton + adenosine 3',5'-bismonophosphate(4-) + chondroitin sulfate E (GalNAc4,6diS-GlcA), precursor 5b  (Golgi apparatus)
   Genes: (CHST3) or (CHST7)
   Evidence: PMID 10781596, 10913333, 10956661, 12512856, 8991509, 9714738, 9883891

18. chondroitin 4-sulfotransferase, Golgi apparatus, EC 2.8.2.5
   (2R,3S,4R,5R)-5-(6-amino-9H-purin-9-yl)-4-hydroxy-2-({[(sulfonatooxy)phosphinato]oxy}methyl)oxolan-3-yl phosphate + chondroitin sulfate E (GalNAc4,6diS-GlcA), precursor 5b => proton + chondroitin sulfate E (GalNAc4,6diS-GlcA) proteoglycan + adenosine 3',5'-bismonophosphate(4-)  (Golgi apparatus)
   Evidence: PMID 10781601, 12512856

19. chondroitin 6-sulfotransferase, Golgi apparatus, EC 2.8.2.17
   2 (2R,3S,4R,5R)-5-(6-amino-9H-purin-9-yl)-4-hydroxy-2-({[(sulfonatooxy)phosphinato]oxy}methyl)oxolan-3-yl phosphate + chondroitin sulfate precursor (GalNAc-GlcA-(Gal)2-Xyl-L-Ser (protein)) => 2 proton + 2 adenosine 3',5'-bismonophosphate(4-) + chondroitin sulfate C (GalNAc6S-GlcA) and D (GlcNAc6S-GlcA2S), precursor 1  (Golgi apparatus)
   Genes: (CHST3) or (CHST7)
   Evidence: PMID 10781596, 10913333, 10956661, 12512856, 8991509, 9714738, 9883891

20. chondroitin glucuronyltransferase II, Golgi apparatus, EC 2.4.1.226
   UDP-D-glucuronate + chondroitin sulfate C (GalNAc6S-GlcA) and D (GlcNAc6S-GlcA2S), precursor 1 => proton + UDP + chondroitin sulfate C (GalNAc6S-GlcA), precursor 2  (Golgi apparatus)
   Genes: (CHPF2) or (CHSY3) or (CHPF) and (CHSY1)
   Evidence: PMID 11514575, 12145278, 12512856, 12716890, 12761225, 12907687
   Note: EC 2.4.1.226 NCD

21. uridine diphosphoacetylgalactosamine-chondroitin acetylgalactosaminyltransferase II, Golgi, EC 2.4.1.175
   UDP-N-acetyl-alpha-D-glucosamine(2-) + chondroitin sulfate C (GalNAc6S-GlcA), precursor 2 => proton + UDP + chondroitin sulfate C (GalNAc6S-GlcA), precursor 3  (Golgi apparatus)
   Genes: (CSGALNACT1) or (CHPF) and (CHSY1) or (CSGALNACT2) or (CHSY3)
   Evidence: PMID 11514575, 11788602, 12163485, 12446672, 12512856, 12716890, 12761225, 12907687

22. chondroitin 6-sulfotransferase, Golgi apparatus, EC 2.8.2.17
   (2R,3S,4R,5R)-5-(6-amino-9H-purin-9-yl)-4-hydroxy-2-({[(sulfonatooxy)phosphinato]oxy}methyl)oxolan-3-yl phosphate + chondroitin sulfate C (GalNAc6S-GlcA), precursor 3 => proton + chondroitin sulfate C (GalNAc6S-GlcA) proteoglycan + adenosine 3',5'-bismonophosphate(4-)  (Golgi apparatus)
   Genes: (CHST3) or (CHST7)
   Evidence: PMID 10781596, 10913333, 10956661, 12512856, 8991509, 9714738, 9883891

23. chondroitin 2-sulfotransferase, Golgi
   (2R,3S,4R,5R)-5-(6-amino-9H-purin-9-yl)-4-hydroxy-2-({[(sulfonatooxy)phosphinato]oxy}methyl)oxolan-3-yl phosphate + chondroitin sulfate C (GalNAc6S-GlcA) and D (GlcNAc6S-GlcA2S), precursor 1 => proton + adenosine 3',5'-bismonophosphate(4-) + chondroitin sulfate D (GlcNAc6S-GlcA2S) precursor 2  (Golgi apparatus)
   Genes: UST
   Evidence: PMID 10187838, 12512856
   Note: EC 2.8.2- NCD

24. chondroitin glucuronyltransferase II, Golgi apparatus, EC 2.4.1.226
   UDP-D-glucuronate + chondroitin sulfate D (GlcNAc6S-GlcA2S) precursor 2 => proton + UDP + chondroitin sulfate D (GlcNAc6S-GlcA2S), precursor 3  (Golgi apparatus)
   Genes: (CHPF2) or (CHSY3) or (CHPF) and (CHSY1)
   Evidence: PMID 11514575, 12145278, 12512856, 12716890, 12761225, 12907687
   Note: EC 2.4.1.226 NCD

25. uridine diphosphoacetylgalactosamine-chondroitin acetylgalactosaminyltransferase II, Golgi, EC 2.4.1.175
   UDP-N-acetyl-alpha-D-glucosamine(2-) + chondroitin sulfate D (GlcNAc6S-GlcA2S), precursor 3 => proton + UDP + chondroitin sulfate D (GlcNAc6S-GlcA2S), precursor 4  (Golgi apparatus)
   Genes: (CSGALNACT1) or (CHPF) and (CHSY1) or (CSGALNACT2) or (CHSY3)
   Evidence: PMID 11514575, 11788602, 12163485, 12446672, 12512856, 12716890, 12761225, 12907687

26. chondroitin 6-sulfotransferase, Golgi apparatus, EC 2.8.2.17
   (2R,3S,4R,5R)-5-(6-amino-9H-purin-9-yl)-4-hydroxy-2-({[(sulfonatooxy)phosphinato]oxy}methyl)oxolan-3-yl phosphate + chondroitin sulfate D (GlcNAc6S-GlcA2S), precursor 4 => proton + adenosine 3',5'-bismonophosphate(4-) + chondroitin sulfate D (GlcNAc6S-GlcA2S), precursor 5  (Golgi apparatus)
   Genes: (CHST3) or (CHST7)
   Evidence: PMID 10781596, 10913333, 10956661, 12512856, 8991509, 9714738, 9883891

27. chondroitin 2-sulfotransferase, Golgi
   (2R,3S,4R,5R)-5-(6-amino-9H-purin-9-yl)-4-hydroxy-2-({[(sulfonatooxy)phosphinato]oxy}methyl)oxolan-3-yl phosphate + chondroitin sulfate D (GlcNAc6S-GlcA2S), precursor 5 => proton + chondroitin sulfate D (GlcNAc6S-GlcA2S) proteoglycan + adenosine 3',5'-bismonophosphate(4-)  (Golgi apparatus)
   Genes: UST
   Evidence: PMID 10187838, 12512856
   Note: EC 2.8.2- NCD

28. chondroitin 4-sulfotransferase, Golgi apparatus, EC 2.8.2.5
   2 (2R,3S,4R,5R)-5-(6-amino-9H-purin-9-yl)-4-hydroxy-2-({[(sulfonatooxy)phosphinato]oxy}methyl)oxolan-3-yl phosphate + chondroitin sulfate C (GalNAc6S-GlcA) and D (GlcNAc6S-GlcA2S), precursor 1 => 2 proton + 2 adenosine 3',5'-bismonophosphate(4-) + chondroitin sulfate E (GalNAc4,6diS-GlcA), precursor 2  (Golgi apparatus)
   Evidence: PMID 10781601, 12512856

29. alpha-N-acetylglucosaminyltransferase I, Golgi apparatus, EC 2.4.1.223
   UDP-N-acetyl-alpha-D-glucosamine(2-) + chondroitin sulfate/heparan sulfate linkage region (GlcA-(Gal)2-Xyl-L-Ser (protein)) => proton + UDP + heparan sulfate, precursor 1  (Golgi apparatus)
   Genes: (EXTL3) or (EXTL2)
   Evidence: PMID 10318803, 11390981, 12512855, 9450183, 9473480, 9479495
   Note: EC 2.4.1.223 NCD

30. heparan glucuronyltransferase II, EC 2.4.1.225
   UDP-D-glucuronate + heparan sulfate, precursor 1 => proton + UDP + heparan sulfate, precursor 2  (Golgi apparatus)
   Genes: (EXT1 and EXT2) or (EXT1 and EXT2)
   Evidence: PMID 10639137, 10679296, 7550340, 8782816, 9620772, 9756849
   Note: EC 2.4.1.225 NCD

31. alpha-N-acetylglucosaminyltransferase II, EC 2.4.1.224
   UDP-N-acetyl-alpha-D-glucosamine(2-) + heparan sulfate, precursor 2 => proton + UDP + GlcNAc-GlcA-GlcNAc-GlcA-Gal-Gal-Xyl-L-Ser (protein)  (Golgi apparatus)
   Genes: (EXT1 and EXT2) or (EXTL3) or (EXT1 and EXT2) or (EXTL1)
   Evidence: PMID 10639137, 10679296, 11390981, 12512855, 7550340, 8782816, 9037597, 9473480, 9479495, 9620772, 9756849
   Note: EC 2.4.1.224 NCD

32. heparan glucuronyltransferase II, EC 2.4.1.225
   UDP-D-glucuronate + GlcNAc-GlcA-GlcNAc-GlcA-Gal-Gal-Xyl-L-Ser (protein) => proton + UDP + GlcA-GlcNAc-GlcA-GlcNAc-GlcA-Gal-Gal-Xyl-L-Ser (protein)  (Golgi apparatus)
   Genes: (EXT1 and EXT2) or (EXT1 and EXT2)
   Evidence: PMID 10639137, 10679296, 7550340, 8782816, 9620772, 9756849
   Note: EC 2.4.1.225 NCD

33. alpha-N-acetylglucosaminyltransferase II, EC 2.4.1.224
   UDP-N-acetyl-alpha-D-glucosamine(2-) + GlcA-GlcNAc-GlcA-GlcNAc-GlcA-Gal-Gal-Xyl-L-Ser (protein) => proton + UDP + (GlcNAc-GlcA)2-GlcNAc-GlcA-Gal-Gal-Xyl-L-Ser (protein)  (Golgi apparatus)
   Genes: (EXT1 and EXT2) or (EXTL3) or (EXT1 and EXT2) or (EXTL1)
   Evidence: PMID 10639137, 10679296, 11390981, 12512855, 7550340, 8782816, 9037597, 9473480, 9479495, 9620772, 9756849
   Note: EC 2.4.1.224 NCD

34. heparan glucuronyltransferase II, EC 2.4.1.225
   UDP-D-glucuronate + (GlcNAc-GlcA)2-GlcNAc-GlcA-Gal-Gal-Xyl-L-Ser (protein) => proton + UDP + GlcA-(GlcNAc-GlcA)2-GlcNAc-GlcA-Gal-Gal-Xyl-L-Ser (protein)  (Golgi apparatus)
   Genes: (EXT1 and EXT2) or (EXT1 and EXT2)
   Evidence: PMID 10639137, 10679296, 7550340, 8782816, 9620772, 9756849
   Note: EC 2.4.1.225 NCD

35. alpha-N-acetylglucosaminyltransferase II, EC 2.4.1.224
   UDP-N-acetyl-alpha-D-glucosamine(2-) + GlcA-(GlcNAc-GlcA)2-GlcNAc-GlcA-Gal-Gal-Xyl-L-Ser (protein) => proton + UDP + (GlcNAc-GlcA)3-GlcNAc-GlcA-Gal-Gal-Xyl-L-Ser (protein)  (Golgi apparatus)
   Genes: (EXT1 and EXT2) or (EXTL3) or (EXT1 and EXT2) or (EXTL1)
   Evidence: PMID 10639137, 10679296, 11390981, 12512855, 7550340, 8782816, 9037597, 9473480, 9479495, 9620772, 9756849
   Note: EC 2.4.1.224 NCD

36. heparan glucuronyltransferase II, EC 2.4.1.225
   UDP-D-glucuronate + (GlcNAc-GlcA)3-GlcNAc-GlcA-Gal-Gal-Xyl-L-Ser (protein) => proton + UDP + GlcA-(GlcNAc-GlcA)3-GlcNAc-GlcA-Gal-Gal-Xyl-L-Ser (protein)  (Golgi apparatus)
   Genes: (EXT1 and EXT2) or (EXT1 and EXT2)
   Evidence: PMID 10639137, 10679296, 7550340, 8782816, 9620772, 9756849
   Note: EC 2.4.1.225 NCD

37. alpha-N-acetylglucosaminyltransferase II, EC 2.4.1.224
   UDP-N-acetyl-alpha-D-glucosamine(2-) + GlcA-(GlcNAc-GlcA)3-GlcNAc-GlcA-Gal-Gal-Xyl-L-Ser (protein) => proton + UDP + (GlcNAc-GlcA)4-GlcNAc-GlcA-Gal-Gal-Xyl-L-Ser (protein)  (Golgi apparatus)
   Genes: (EXT1 and EXT2) or (EXTL3) or (EXT1 and EXT2) or (EXTL1)
   Evidence: PMID 10639137, 10679296, 11390981, 12512855, 7550340, 8782816, 9037597, 9473480, 9479495, 9620772, 9756849
   Note: EC 2.4.1.224 NCD

38. GlcNAc N-deacetylase / N-sulfotransferase
   4 Water + 4 (2R,3S,4R,5R)-5-(6-amino-9H-purin-9-yl)-4-hydroxy-2-({[(sulfonatooxy)phosphinato]oxy}methyl)oxolan-3-yl phosphate + (GlcNAc-GlcA)4-GlcNAc-GlcA-Gal-Gal-Xyl-L-Ser (protein) => 4 proton + 4 acetate + 4 adenosine 3',5'-bismonophosphate(4-) + (GlcN2S-GlcA)4-GlcNAc-GlcA-Gal-Gal-Xyl-L-Ser (protein)  (Golgi apparatus)
   Genes: (NDST4) or (NDST1) or (NDST3) or (NDST2)
   Evidence: PMID 11087757, 12634318, 7601448, 9230113, 9601056, 9915799

39. heparosan-N-sulfate-glucuronate 5-epimerase, EC 5.1.3.17
   (GlcN2S-GlcA)4-GlcNAc-GlcA-Gal-Gal-Xyl-L-Ser (protein) => (GlcN2S-IdoA-GlcN2S-GlcA)2-GlcNAc-GlcA-Gal-Gal-Xyl-L-Ser (protein)  (Golgi apparatus)
   Genes: GLCE
   Evidence: PMID 11274177, 11279150, 12512855, 14718527

40. uronyl 2-sulfotransferase, Golgi
   2 (2R,3S,4R,5R)-5-(6-amino-9H-purin-9-yl)-4-hydroxy-2-({[(sulfonatooxy)phosphinato]oxy}methyl)oxolan-3-yl phosphate + (GlcN2S-IdoA-GlcN2S-GlcA)2-GlcNAc-GlcA-Gal-Gal-Xyl-L-Ser (protein) => 2 proton + 2 adenosine 3',5'-bismonophosphate(4-) + GlcN2S-IdoA-GlcN2S-GlcA2S-GlcN2S-IdoA2S-GlcN2S-GlcA-GlcNAc-GlcA-Gal-Gal-Xyl-L-Ser (protein)  (Golgi apparatus)
   Genes: HS2ST1
   Evidence: PMID 10187838, 10677367, 12512855, 9455484
   Note: EC 2.8.2- NCD

41. heparan sulfate 6-sulfotransferase, Golgi apparatus
   3 (2R,3S,4R,5R)-5-(6-amino-9H-purin-9-yl)-4-hydroxy-2-({[(sulfonatooxy)phosphinato]oxy}methyl)oxolan-3-yl phosphate + GlcN2S-IdoA-GlcN2S-GlcA2S-GlcN2S-IdoA2S-GlcN2S-GlcA-GlcNAc-GlcA-Gal-Gal-Xyl-L-Ser (protein) => 3 proton + 3 adenosine 3',5'-bismonophosphate(4-) + GlcN2S-IdoA-GlcN2,6diS-GlcA2S-GlcN2,6diS-IdoA2S-GlcN2,6diS-GlcA-GlcNAc-GlcA-Gal-Gal-Xyl-L-Ser (protein)  (Golgi apparatus)
   Genes: (HS6ST3) or (HS6ST1) or (HS6ST2) or (HS6ST2)
   Evidence: PMID 12492399, 12512855, 14702039, 9535912
   Note: EC 2.8.2.- NCD

42. heparin-glucosamine 3-O-sulfotransferase, EC 2.8.2.23
   (2R,3S,4R,5R)-5-(6-amino-9H-purin-9-yl)-4-hydroxy-2-({[(sulfonatooxy)phosphinato]oxy}methyl)oxolan-3-yl phosphate + GlcN2S-IdoA-GlcN2,6diS-GlcA2S-GlcN2,6diS-IdoA2S-GlcN2,6diS-GlcA-GlcNAc-GlcA-Gal-Gal-Xyl-L-Ser (protein) => proton + adenosine 3',5'-bismonophosphate(4-) + heparan sulfate, precursor 14  (Golgi apparatus)
   Genes: (HS3ST1) or (HS3ST4) or (HS3ST5)
   Evidence: PMID 12138164, 12512855, 12740361, 9346953, 9988767

43. heparin-glucosamine 3-O-sulfotransferase, EC 2.8.2.23
   (2R,3S,4R,5R)-5-(6-amino-9H-purin-9-yl)-4-hydroxy-2-({[(sulfonatooxy)phosphinato]oxy}methyl)oxolan-3-yl phosphate + heparan sulfate, precursor 14 => proton + adenosine 3',5'-bismonophosphate(4-) + heparan sulfate, precursor 15  (Golgi apparatus)
   Genes: (HS3ST2) or (HS3ST4) or (HS3ST5)
   Evidence: PMID 12138164, 12512855, 12740361, 9988767, 9988768

44. heparin-glucosamine 3-O-sulfotransferase, EC 2.8.2.23
   (2R,3S,4R,5R)-5-(6-amino-9H-purin-9-yl)-4-hydroxy-2-({[(sulfonatooxy)phosphinato]oxy}methyl)oxolan-3-yl phosphate + heparan sulfate, precursor 15 => proton + adenosine 3',5'-bismonophosphate(4-) + heparan sulfate proteoglycan  (Golgi apparatus)
   Genes: (HS3ST4) or (HS3ST3A1) or (HS3ST3B1) or (HS3ST6)
   Evidence: PMID 10608887, 12512855, 15303968, 9346953, 9988768

45. UDP-xylose:protein xylosyltransferase, endoplasmic reticulum, EC 2.4.2.26
   UDP-alpha-D-xylose(2-) + protein-linked serine residue (glycosaminoglycan attachment site) => proton + UDP + Xyl-L-Ser (protein)  (endoplasmic reticulum)
   Genes: (XYLT1) or (XYLT2)
   Evidence: PMID 11087729, 11099377, 12512856, 8496172

Genes: CSGALNACT1, CSGALNACT2, CHPF, CHSY1, CHSY3, B3GALT6, B4GALT7, GLCE, CHPF2, EXT1, EXT2, B3GAT1, B3GAT2, B3GAT3, NDST4, NDST1, NDST3, NDST2, EXTL3, EXTL2, EXTL1, UST, HS2ST1, HS3ST1, HS3ST4, HS3ST5, HS3ST2, HS3ST3A1, HS3ST3B1, HS3ST6, CHST14, CHST11, CHST13, CHST12, CHST3, CHST7, HS6ST3, HS6ST1, HS6ST2, XYLT1, XYLT2

Subsystem: Chondroitin synthesis